Reaction: 3 diphosphate (MNXM11) + all-trans-hexaprenyl diphosphate (MNXM726465) = (2E,6E)-farnesyl diphosphate (MNXM1363833) + 3 isopentenyl diphosphate (MNXM83)
Mass and charge balanced.

The same reaction in each source database:
- KEGG: trans,trans-Farnesyl diphosphate + 3 Isopentenyl diphosphate <=> all-trans-Hexaprenyl diphosphate + 3 Diphosphate
- MetaCyc: (2E,6E)-farnesyl diphosphate + 3 3-methylbut-3-en-1-yl diphosphate => all-trans-hexaprenyl diphosphate + 3 diphosphate
- Rhea: 3 isopentenyl diphosphate + (2E,6E)-farnesyl diphosphate = all-trans-hexaprenyl diphosphate + 3 diphosphate
- ModelSEED: 3 Isopentenyldiphosphate + Farnesyldiphosphate = 3 PPi + 3 H+ + all-trans-Hexaprenyl diphosphate

Names: (2E,6E)-farnesyl-diphosphate:isopentenyl-diphosphate farnesyltranstransferase (adding 3 isopentenyl units); HexPS (ambiguous); Hexaprenyl-pyrophosphate-synthase; R09245; hexaprenyl diphosphate synthase (ambiguous); hexaprenyl pyrophosphate synthetase (ambiguous); hexaprenyl-diphosphate synthase [(2E,6E)-farnesyl-diphosphate specific]; trans-pentaprenyltransferase; TRANS-PENTAPRENYLTRANSFERASE-RXN.d; TRANS-PENTAPRENYLTRANSFERASE-RXN.r
EC numbers: 2.5.1.83 (hexaprenyl-diphosphate synthase [(2E,6E)-farnesyl-diphosphate specific])
Source identifiers: KEGG R09245, MetaCyc TRANS-PENTAPRENYLTRANSFERASE-RXN, Rhea 27559, ModelSEED rxn13477, ModelSEED rxn29022, ModelSEED rxn29023
MetaNetX MNXR112682
